Characterised fungal biosynthetic genes: enfumafungin (FunBGCs)

Organism: Hormonema carpetanum ATCC 74360

Genes, in cluster order
- efuI (AWW17219.1): 2OG-Fe(II)-dependent dioxygenase EfuI